# Regulator of RpoS (rssB, b1235, UniProt P0AEV1)

Organism: Escherichia coli K-12 MG1655
General function: regulation of nucleic acid-templated transcription
Specific function: Regulates the turnover of the sigma S factor (RpoS) by promoting its proteolysis in exponentially growing cells. Acts by binding and delivering RpoS to the ClpXP protease. RssB is not co-degraded with RpoS, but is released from the complex and can initiate a new cycle of RpoS recognition and degradation. In stationary phase, could also act as an anti-sigma factor and reduce the ability of RpoS to activate gene expression. Is also involved in the regulation of the mRNA polyadenylation pathway during stationary phase, probably by maintaining the association of PcnB with the degradosome.

## Gene Ontology
Function: intracellular; phosphorelay signal transduction system; positive regulation of proteolysis; protein destabilization; regulation of gene expression; regulation of nucleic acid-templated transcription; sigma factor antagonist activity